Relations of Homo sapiens SKI in Comparative Toxicogenomics Database, through Pathway Commons
Pathway Commons computed the links between genes from records about chemicals. Many just mean that two genes share a chemical or a treatment in the cited papers.

SKI has its expression controlled by INS [PMID 28628672]; TGFB1 [PMID 30165855].
SKI is affected by 17beta-estradiol [PMID 30165855]; 2-palmitoylglycerol [PMID 37199045]; 3-isobutyl-1-methyl-7H-xanthine [PMID 28628672]; 4,4'-sulfonyldiphenol [PMID 31601247]; Arsenic [PMID 25304211]; Copper [PMID 24690739]; Delta(9)-tetrahydrocannabinol [PMID 29691375]; FR900359 [PMID 37730182]; N(alpha)-methyl-L-tryptophan [PMID 31054353]; Selenium [PMID 19244175]; Vitamin E [PMID 19244175]; aflatoxin B1 [PMID 30157460]; all-trans-retinoic acid [PMID 33167477]; atrazine [PMID 22378314]; benzo[a]pyrene [PMID 19770486, 26238291]; benzo[a]pyrene diol epoxide I [PMID 19150397, 20018196]; bisphenol A [PMID 31601247]; bisphenol F [PMID 28628672]; caffeine [PMID 35688186]; cisplatin [PMID 27594783]; cyclosporin A [PMID 19770486, 25562108]; dexamethasone [PMID 28628672]; dicrotophos [PMID 28302478]; diethylstilbestrol [PMID 15766595]; disulfiram [PMID 24690739].
SKI is affected by doxorubicin [PMID 29803840]; gefitinib [PMID 16685379]; hydralazine [PMID 17183730]; indometacin [PMID 28628672]; ozone [PMID 35430440]; paracetamol [PMID 29067470]; polychlorobiphenyl [PMID 21334430]; sunitinib [PMID 31533062]; urethane [PMID 28818685]; valproic acid [PMID 17183730, 17963808, 25979313, 29154799].